L-isoleucine biosynthesis in Verticillium dahliae (strain VdLs.17 / ATCC MYA-4575 / FGSC 10137) (Verticillium wilt)

Class: Amino-acid biosynthesis

Sub-pathway: L-isoleucine from 2-oxobutanoate
Step 1 of 4: Acetolactate synthase catalytic subunit, mitochondrial, gene ILV2, UniProt G2XCJ0, EC 2.2.1.6
  2 pyruvate + H(+) => (2S)-2-acetolactate + CO2 [RHEA:25249]
  2-oxobutanoate + pyruvate + H(+) => (S)-2-ethyl-2-hydroxy-3-oxobutanoate + CO2 [RHEA:27654]
  Cofactors: Mg(2+), thiamine diphosphate
  Location: Mitochondrion
  Evidence for the pathway: by similarity
Step 1 of 4: Acetolactate synthase small subunit, mitochondrial, gene ILV6, UniProt G2WWH2
  Location: Mitochondrion
  Function: Regulatory subunit of mitochondrial acetolactate synthase (ALS), which catalyzes the first of a series of common steps in the biosynthesis of the branched-chain amino acids. Stimulates activity of the acetolactate synthase catalytic subunit ILV2 and confers sensitivity to inhibition by valine and activation by ATP (By similarity). The ALS complex plays a crucial role in pathogenicity towards cotton plants, possibly via regulation of conidial morphogenesis and branched-chain amino acids (BCAAs) biosynthesis (PubMed:32005518).
  Evidence for the pathway: by similarity
